References for The H+-translocating F420H2 Dehydrogenase (F420H2DH) Family (TC 3.D.9)

Bäumer, S., T. Ide, C. Jacobi, A. Johann, G. Gottschalk and U. Deppenmeier (2000). The F420H2 dehydrogenase from Methanosarcina mazei is a redox-driven proton pump closely related to NADH dehydroxygenases. J. Biol. Chem. 275: 17968-17973.
Evans, P.N., D.H. Parks, G.L. Chadwick, S.J. Robbins, V.J. Orphan, S.D. Golding, and G.W. Tyson. (2015). Methane metabolism in the archaeal phylum Bathyarchaeota revealed by genome-centric metagenomics. Science 350: 434-438.
Kröninger, L., S. Berger, C. Welte, and U. Deppenmeier. (2015). Evidence for the involvement of two different heterodisulfide reductases in the energy conserving system of Methanomassiliicoccus luminyensis. FEBS J. [Epub: Ahead of Print]
Welte C. and Deppenmeier U. (2014). Bioenergetics and anaerobic respiratory chains of aceticlastic methanogens. Biochim Biophys Acta. 1837(7):1130-47.
Zickermann, V., C. Wirth, H. Nasiri, K. Siegmund, H. Schwalbe, C. Hunte, and U. Brandt. (2015). Structural biology. Mechanistic insight from the crystal structure of mitochondrial complex I. Science 347: 44-49.